Proposed model for the role of RarA in adrenocortical development
Retinoic acid receptor α as a novel contributor to adrenal cortex structure and function through interactions with Wnt and Vegfa signalling. Rami M. El Zein, et al. Sci Rep. 2019;9:14677. PMC6789122, Figure 7

Proposed model for the role of Rarα in adrenocortical development. (A) Rarα regulates the expression of genes involved in the regulation of Wnt non-canonical pathway (Wnt4, Tcf3, Lef1…), angiogenesis (Vegfa) and Extra Cellular Matrix integrity (Fibronectin1, Collagen 3α1…) contributing to the organization of the adrenal cortex. Wnt4 activated pathway contributes to the differentiation of ZG cells, Vegfa to normal angiogenesis and Fibronectin1 and Collagen 3α1 being components of the Extra Cellular Matrix. (B) Model in which a homeostatic equilibrium between Rarα, Wnt and Vegf signaling pathways is required for the normal development of the vasculature and Extra Cellular Matrix structure, leading to normal adrenal cortex organization.

Possible Homo sapiens genes, matched automatically to the figure's text: WNT4, VEGFA, LEF1, RXRA, RARA, CYP11B2, CTNNB1, TCF3
